CEMIP (KIAA1199)
Signalling relations curated in SPIKE. Organism: Homo sapiens.

- Interacts with: PLXNA2 (Y2H) [PMID 17145710]